Increased, Inhibitory postsynaptic potential leads to Induction, pharyngeal muscle paralysis
Key event relationship 1058, AOP-Wiki
Upstream event: Increased, Inhibitory postsynaptic potential
Downstream event: Induction, pharyngeal muscle paralysis

Part of:
- Glutamate-gated chloride channel activation leading to neurotransmission inhibition associated mortality (AOP 161)